Endosulfan
Leptuca pugilator, Comparative Toxicogenomics Database, MeSH D004726

Endosulfan results in decreased activity of protein:
- CTBS (PMID 10051369)
